A KEGG ortholog group

Functional classification:
KEGG Orthology (KO) > Brite Hierarchies > Protein families: genetic information processing > Membrane trafficking
Membrane trafficking > Endosome - Golgi transport > Tethering complex > TRAPP complex II

This ortholog is trafficking protein particle complex subunit 13.
KEGG ortholog K20310
Symbol: TRAPPC13

Genes in model organisms:
Homo sapiens (human): TRAPPC13
Mus musculus (house mouse): Trappc13
Drosophila melanogaster (fruit fly): CG4953
Caenorhabditis elegans (nematode): C56C10.7
Arabidopsis thaliana (thale cress): AT2G47960
Rattus norvegicus (rat): Trappc13
Danio rerio (zebrafish): trappc13
Oryza sativa japonica (Japanese rice): 4349022

References:
Choi C et al. Organization and assembly of the TRAPPII complex. Traffic 12:715-25 (2011) doi:10.1111/j.1600-0854.2011.01181.x
